Relations of Homo sapiens AFF1 in Comparative Toxicogenomics Database, through Pathway Commons
Pathway Commons computed the links between genes from records about chemicals. Many just mean that two genes share a chemical or a treatment in the cited papers.

AFF1 has its expression controlled by ESR2 [PMID 20404318]; INS [PMID 28628672].
AFF1 has its state changed by AQP7 [PMID 11972053, 32406909]; AQP9 [PMID 11972053, 19341753, 32406909]; AS3MT [PMID 28537708, 32406909]; CTSL [PMID 23968587, 32406909]; GSTO1 [PMID 16930657, 32406909]; PNP [PMID 12928150, 19248796, 32406909]; SLCO1B1 [PMID 16479312, 32406909].
AFF1 is affected by (-)-epigallocatechin 3-gallate [PMID 22079256]; 17beta-estradiol [PMID 20404318]; 3-isobutyl-1-methyl-7H-xanthine [PMID 28628672]; 4,4'-sulfonyldiphenol [PMID 28628672]; Arsenic [PMID 19945496, 25304211, 30746931]; CGP 52608 [PMID 28238834]; FR900359 [PMID 37730182]; acrolein [PMID 32699268, 32845096]; aflatoxin B1 [PMID 27153756, 30157460]; all-trans-retinoic acid [PMID 33167477]; alpha-pinene [PMID 32699268]; aristolochic acid A [PMID 33212167]; arsenite(3-) [PMID 32406909]; benzo[a]pyrene [PMID 27901495]; benzo[a]pyrene diol epoxide I [PMID 19150397, 20018196]; bisphenol A [PMID 31601247]; bisphenol F [PMID 28628672]; bortezomib [PMID 20977926]; butanal [PMID 26079696]; cadmium atom [PMID 35301059]; caffeine [PMID 35688186]; cisplatin [PMID 27594783]; copper(II) oxide [PMID 22077320]; copper(II) sulfate [PMID 19549813]; coumarin [PMID 35688186].
AFF1 is affected by cyclosporin A [PMID 25562108]; dexamethasone [PMID 28628672]; dicrotophos [PMID 28302478]; doxorubicin [PMID 29803840]; fulvestrant [PMID 31601247]; hydrogen peroxide [PMID 20044591]; indometacin [PMID 28628672]; malathion [PMID 28624474]; methylmercury chloride [PMID 28001369]; ozone [PMID 32699268, 32845096]; potassium chromate [PMID 22079256]; silicon dioxide [PMID 19073995, 25351596, 33720480]; sodium arsenite [PMID 29319823]; sunitinib [PMID 31533062]; volatile organic compound [PMID 32699268].
AFF1 is in a complex with G3BP1; RORA.